MNXR137588: tetra-mycolyl-hexaarabinose-synthesis-conglomeration

Reaction: tetramycolyl-hexaarabinoside--tdm2--tdm4--tre---Mtb = tetra-mycolyl-hexa-arabinose-compounds--all
Not balanced or not checked.

The same reaction in each source database:
- ModelSEED rxn13547 (tetra-mycolyl-hexaarabinose-synthesis-conglomeration; TMHASFLUX5): tetramycolyl-hexaarabinoside--tdm2--tdm4--tre---Mtb = tetra-mycolyl-hexa-arabinose-compounds--all
